Ortholog: mycinamicin IV hydroxylase/epoxidase
KEGG ortholog K24390
Symbol: mycG, CYP107E1
EC: 1.14.-.-

Reactions catalysed
* Mycinamicin IV + NADPH + Oxygen + H+ <=> Mycinamicin V + NADP+ + H2O (R10877)
* Mycinamicin V + NADPH + Oxygen + H+ <=> Mycinamicin II + NADP+ + H2O (R10878)

Pathways
* Biosynthesis of 12-, 14- and 16-membered macrolides (map00522)
* Metabolic pathways (map01100)
* Biosynthesis of secondary metabolites (map01110)

Modules
* Mycinamicin biosynthesis, malonyl-CoA + methylmalonyl-CoA => protomycinolide IV => mycinamicin II (M00934)

Functional classification
* KEGG Orthology (KO) > Brite Hierarchies > Protein families: metabolism > Polyketide biosynthesis proteins
* KEGG Orthology (KO) > Brite Hierarchies > Protein families: metabolism > Cytochrome P450
* Polyketide biosynthesis proteins > Polyketide tailoring proteins > Oxygenase
* Cytochrome P450 > Cytochrome P450, bacteria type > CYP107 family

Cross-references
* COG: COG2124

References
* Anzai Y et al. Organization of the biosynthetic gene cluster for the polyketide macrolide mycinamicin in Micromonospora griseorubida. FEMS Microbiol Lett 218:135-41 (2003) doi:10.1111/j.1574-6968.2003.tb11509.x
